Published model iRS1597: Sulfur metabolism
Organism: Arabidopsis thaliana
3 reactions and 1 gene.
The model file names no subsystems; reactions are grouped by the subsystem or pathway that their identifiers have in BiGG, VMH, KEGG or MetaCyc, so a group may be only a fragment of its pathway.

1. Sulfite:oxygen oxidoreductase
   H2O2 + Sulfate + H+ → H2O + Oxygen + Sulfite  (cytoplasm)

2. Hydrogen-sulfide:ferredoxin oxidoreductase
   Sulfite + Reduced ferredoxin → H2O + Oxidized ferredoxin + Hydrogen sulfide  (cytoplasm)
   Genes: SIR [AT5G04590]

3. adenosine 3',5'-bisphosphate,sulfite:oxidized-thioredoxin
   Adenosine 3',5'-bisphosphate + H+ + Sulfite + Thioredoxin disulfide → 3'-Phosphoadenylyl sulfate + Thioredoxin  (cytoplasm)